Conceptual framework linking multilevel determinants to racial disparities in DCIS progression and outcomes
Racial Disparity in Ductal Carcinoma in Situ: Risk-Predictive and Actionable Biomarkers for Early Intervention. Dana Franklin, et al. Cancers (Basel). 2026 Jun;18(11). PMC13255742, F3

Conceptual framework linking multilevel determinants to racial disparities in DCIS progression and outcomes. This conceptual model illustrates how upstream social determinants of health—including structural inequities, healthcare access, socioeconomic status, and chronic stress—shape downstream lifestyle and nutritional exposures such as vitamin D deficiency, diet quality, obesity, and metabolic dysfunction, which in turn influence tumor biology and the tumor microenvironment. These exposures contribute to context-dependent tumor-intrinsic alterations, including TP53 mutations, KIFC1-mediated centrosome clustering, β-catenin/Wnt pathway activation, and epigenetic reprogramming, that favor tumor progression. Tumor-intrinsic and metabolic changes intersect within the tumor microenvironment (TME), shifting immune balance away from effective anti-tumor surveillance (e.g., CD8+ T cell activity) toward a pro-tumorigenic, inflammatory state characterized by M2 macrophage polarization and elevated cytokines such as IL-6 and TNF-α. Crosstalk among metabolic, immune, and Wnt signaling pathways reinforces immune dysregulation and tumor-promoting conditions, ultimately driving adverse clinical outcomes including increased recurrence risk, accelerated progression from DCIS to invasive disease, enrichment of aggressive subtypes such as triple-negative breast cancer (TNBC), and poorer prognosis; arrows indicate directionality and interaction across scales, with hierarchical influences flowing from upstream determinants to downstream biological effects, bidirectional crosstalk and feedback loops within the TME, and converging pathways reflecting the cumulative impact of these processes on disease progression. This framework is informed by prior studies on tumor microenvironment dynamics, immune dysregulation, metabolic signaling, and social determinants of health in breast cancer progression and disparities [102,103,104,105,106,107,125,126,127,128]

Candidate Homo sapiens genes, from OCR of the figure and alias matching: TP53, CTNNB1, IL10
